A compound

## Properties
* Formula: C4H7NO2
* Exact mass: 101.0477
* Mol weight: 101.10

The compound described above: L-Azetidine 2-carboxylic acid
KEGG compound C08267
Also called: Azetidyl-2-carboxylic acid; (S)-(-)-Azetidine-2-carboxylic acid

## Cross-references
* CAS: 2133-34-8
* PubChem: 10466
* ChEBI: 6198
* KNApSAcK: C00001343
* PDB-CCD: 02A[PDBj]
* NIKKAJI: J35.234I
